20(S)-ginsenoside-Rh1-6'-acetate
organism not stated, Comparative Toxicogenomics Database, MeSH C000612922

20(S)-ginsenoside-Rh1-6'-acetate results in increased activity of protein:
- SIRT1 (PMID 26420067)
